Contribution of upregulated aminoacyl‐tRNA biosynthesis to metabolic dysregulation in gastric cancer
Contribution of upregulated aminoacyl‐tRNA biosynthesis to metabolic dysregulation in gastric cancer. Xiaoling Gao, et al. J Gastroenterol Hepatol. 2021 Nov;36(11):3113-3126. PMC9292402, F4

Interaction network of differential metabolites and genes in the aminoacyl‐tRNA biosynthesis pathway. Red colored nodes represent upregulated metabolites and aminoacyl‐tRNA synthetases in gastric cancer. Blue and yellow rectangles indicate metabolite in the aminoacyl‐tRNA biosynthesis pathway and aminoacyl‐tRNA synthetases, respectively. (a) Aminoacyl‐tRNA synthetases and metabolites involved in alanine, aspartate, and glutamate metabolism and its related downstream metabolic pathways. (b) Aminoacyl‐tRNA synthetases and metabolites involved in glycine, serine, and threonine metabolism and its related downstream metabolic pathways.
